NRA 0160
Homo sapiens, Comparative Toxicogenomics Database, MeSH C121249

Interactions in context:
- NRA 0160 binds to and results in decreased activity of DRD4 protein (PMID 10579464)
